Paper: PMC12794288
Pathway figure: Mechanistic study and plausible mechanistic pathway
